Organism: Pseudomonas aeruginosa PAO1
Location: Outer Membrane Vesicle
General function: transmembrane transport, transport, phosphorelay signal transduction system, phosphorylation, signal transduction, regulation of secondary metabolite biosynthetic process
Specific function: phosphorelay sensor kinase activity, signal transducer activity, transporter activity, transferase activity, transferring phosphorus-containing groups

## Gene Ontology
Component: membrane
Function: phosphorelay sensor kinase activity; signal transducer activity; transporter activity; transferase activity, transferring phosphorus-containing groups
Process: transmembrane transport; transport; phosphorelay signal transduction system; phosphorylation; signal transduction; regulation of secondary metabolite biosynthetic process

Protein: probable two-component sensor probable sensory transduction histidine kinase (PA3271)